# Actin-related protein 2/3 complex, ARPC1B-ACTR3-ARPC5L variant
Organism: Homo sapiens
Complex Portal accession: CPX-2663
Also called: Arp 2/3 complex
Assembly: Heteroheptamer

Assembles branched actin networks capable of generating protrusive force and resisting mechanical deformation by stimulating new filament growth from the side of existing actin filaments associated with regions of the plasma membrane. Purified Arp2/3 complex is inactive but stimulates rapid actin polymerization in the presence of activator proteins, the most potent type being the VCA (Verprolin, cofilin, acidic) domain-containing Wiskott-Aldrich syndrome protein (WASP) family members. The Arp2/3 complex appears to bind VCA and an existing actin filament in a cooperative manner. Upon activation, ACTR2 and ACTR3 move into the side-by-side arrangement of consecutive actin subunits along the short pitch helical axis of an actin filament, mimicking a filamentous actin dimer and creating a template for new filament assembly. The process appears to be ATP-dependent.

Properties: The ARPC1A/B and ARPC5/5L isoforms differentially affect the actin nucleating properties of the Arp2/3 complex and the stability of the branched filament networks generated by it. Complexes containing ARPC1B and ARPC5L are significantly better at promoting actin assembly than those with ARPC1A and ARPC5 and the resulting networks are disassembled more slowly. This may be due looser, less structured N-terminal region of ARPC5L which may effect ATP binding.

Gene Ontology: Arp2/3 protein complex (GO:0005885); Arp2/3 complex-mediated actin nucleation (GO:0034314); actin cytoskeleton (GO:0015629); actin binding (GO:0003779); ATP binding (GO:0005524)

Components:
ARPC1B (Actin-related protein 2/3 complex subunit 1B, UniProt O15143), 1 copy
ARPC2 (Actin-related protein 2/3 complex subunit 2, UniProt O15144), 1 copy
ARPC3 (Actin-related protein 2/3 complex subunit 3, UniProt O15145), 1 copy
ARPC4 (Actin-related protein 2/3 complex subunit 4, UniProt P59998), 1 copy
ACTR3 (Actin-related protein 3, UniProt P61158), 1 copy
ACTR2 (Actin-related protein 2, UniProt P61160), 1 copy
ARPC5L (Actin-related protein 2/3 complex subunit 5-like protein, UniProt Q9BPX5), 1 copy

Reactome: R-HSA-8868713
PDB structures: 6YW6
EMDB maps: EMD-10959
Evidence: physical interaction evidence used in manual assertion (ECO:0000353); intact:EBI-16187369
References: PMID 26655834, PMID 32661131